Possible Homo sapiens genes, matched automatically to the figure's text: HDAC4, HDAC6, HDAC1, HDAC3, HDAC9, HDAC2, HDAC8, HDAC5, HDAC7, HDAC10, SIRT1, SIRT2, SIRT3, SIRT4, SIRT5, SIRT6, SIRT7, HDAC11, STAC3, H1-0, H1-1, H1-2, H1-3, H1-4, H1-5, H1-6, H1-7, H1-8, H1-10, H2AB1, H2AJ, H2AZ2, H2AX, MACROH2A1, MACROH2A2, H2AZ1, H2AC1, H2AC6, H2AC7, H2AC12, H2AC14, H2AC21, H2AC20, H2AC25, H2BC1, H2BC3, H2BC5, H2BC9, H2BC11, H2BC12, H2BC13, H2BC14, H2BC15, H2BC17, H2BC18, H2BC19P, H2BC20P, H2BC21, H2BC26, H2BC12L, H2BW2, H2BW1, H3-4, H3-5, H4C7, PROKR2, PPARGC1A, EP300, MIR29B1, NOS2, ISYNA1, SOAT1, STAT1, STAT2, STAT3, STAT4, STAT6, STAT5A, STAT5B, JAK1, JAK2, JAK3, TYK2, TNF, C1QA, C1QB, IL1A, NLRP3, LILRB1

Caption: The landscape of synergic epigenetic interactions with JAK/STAT signaling pathway in PD development. JAK/STAT signaling pathway activation involves multiple epigenetic events. (A) Hyperacetylation of Histone H2, H3, and H4 results in the overexpression of the SNCA gene, which leads to α-synuclein aggregation and JAK/STAT signaling pathway activation. (B) Higher expression of miR-155 and circPTK2 sponging with miR-29b inhibit SOCS1 expression that accelerates neuronal apoptosis through SOCS-1-JAK2/STAT3-IL-1β signaling. (C) Similarly, synergic interaction of lncSNHG1 sponging with miR-7 and lncGAS5 sponging with miR-223-3p activates NLRP3 inflammasome, which transforms glial cells to the inflammatory phenotype and the aggregation of α-synuclein. Moreover, lower expression of PGC-1α also contributes to JAK/STAT signaling pathway activation. Altogether, these epigenetic mechanisms interact with each other and with JAK/STAT signaling pathways to induce neuroinflammation in PD development. Note: ↓ shows downregulated expression, and ↑ shows an upregulated expression.
Paper: Epigenetic Regulation of Neuroinflammation in Parkinson’s Disease. Madiha Rasheed, et al. Int J Mol Sci. 2021 May;22(9):4956. PMC8125491, F5
Pathway figure: Epigenetic Regulation of Neuroinflammation in Parkinson’s Disease
